Proline
Homo sapiens, Comparative Toxicogenomics Database, MeSH D011392

Effects on cell and tissue processes:
- [Malathion results in increased alpha-amino acid metabolic process] which results in decreased abundance of Proline, in Hep G2 Cells (PMID 30673264)
- [arsenite affects amino acid metabolic process] which results in increased abundance of Proline, in Fetus, Lung, Cell Line (PMID 38703806)
- [[Cadmium Chloride results in increased abundance of Cadmium] which affects amino acid metabolic process] which results in decreased abundance of Proline, in Adipocytes, Cells, Cultured (PMID 35301059)
- CPS1 protein affects the reaction [[arsenite affects amino acid metabolic process] which results in increased abundance of Proline], in Fetus, Lung, Cell Line (PMID 38703806)
- [[Melatonin co-treated with ortho-topolin riboside] affects amino acid metabolic process] which results in decreased abundance of Proline, in A549 Cells (PMID 38325522)
- [[Melatonin co-treated with ortho-topolin riboside] affects amino acid metabolic process] which results in decreased abundance of Proline, in Lung, Cell Line, Tumor (PMID 38325522)
- [Methotrexate affects amino acid metabolic process] which results in increased abundance of Proline, in Lymphocytes, Cell Line, Tumor (PMID 36531023)
- [ortho-topolin riboside affects amino acid metabolic process] which results in decreased abundance of Proline, in Lung, Cell Line, Tumor (PMID 35066937, 38325522)
- [ortho-topolin riboside affects amino acid metabolic process] which results in decreased abundance of Proline, in A549 Cells (PMID 35066937)
- [ortho-topolin riboside affects amino acid metabolic process] which results in increased abundance of Proline, in A549 Cells (PMID 38325522)
- [Malathion results in increased arachidonic acid metabolic process] which affects the metabolism of Proline, in Hep G2 Cells (PMID 30673264)
- Liraglutide inhibits the reaction [[Pyruvaldehyde affects cellular metabolic process] which results in decreased abundance of Proline], in Neural Stem Cells, Cell Line, Tumor (PMID 35985417)
- [Pyruvaldehyde affects cellular metabolic process] which results in decreased abundance of Proline, in Neural Stem Cells, Cell Line, Tumor (PMID 35985417)
- [Malathion results in increased glutamine family amino acid metabolic process] which affects the metabolism of Proline, in Hep G2 Cells (PMID 30673264)
- [[Plasticizers co-treated with Cosmetics co-treated with Flame Retardants co-treated with perfluorooctanoic acid co-treated with Phytoestrogens] affects proline metabolic process] which affects the abundance of Proline, in MCF-7 Cells (PMID 33325755)
- [epigallocatechin gallate affects regulation of cellular metabolic process] which results in decreased abundance of Proline, in HT29 Cells (PMID 32512070)
